silmitasertib
Type: synthetic organic

Targets:
1. casein kinase 2, alpha 1 polypeptide subunit [CSNK2A1] (inhibitor, inhibition; pIC50 9.0; human; PMID 21174434)
2. casein kinase 2, alpha prime polypeptide subunit [CSNK2A2] (inhibitor, inhibition; pIC50 9.0; human; PMID 21174434)
3. death associated protein kinase 3 [DAPK3] (inhibitor, inhibition; pIC50 7.8; human; PMID 21174434)
4. homeodomain interacting protein kinase 3 [HIPK3] (inhibitor, inhibition; pIC50 7.3; human; PMID 21174434)
5. Pim-1 proto-oncogene, serine/threonine kinase [PIM1] (inhibitor, inhibition; pIC50 6.7; human; PMID 21870818)